MNXR194939: 15504

Reaction: hACE2 [side 1] + SARS-CoV pseudovirus [side 1] = hACE2 [side 2] + SARS-CoV pseudovirus [side 2]
Mass and charge balanced. Transport between compartments.
EC numbers: 3.4.17.23 (angiotensin-converting enzyme 2)

The same reaction in each source database:
- SABIO-RK 15504#1 (15504): hACE2 [inside] + SARS-CoV pseudovirus [inside] <=> hACE2 [outside] + SARS-CoV pseudovirus [outside]
